A KEGG ortholog group

[Reactions catalysed]
Betaine + NADH + H+ + Oxygen <=> N,N-Dimethylglycine + NAD+ + Formaldehyde + H2O (R13016)

[Pathways]
Glycine, serine and threonine metabolism (map00260)
Metabolic pathways (map01100)

[Modules]
Betaine degradation, bacteria, betaine => pyruvate (M00975)

[Functional classification]
Enzymes > 1. Oxidoreductases > 1.14  Acting on paired donors, with incorporation or reduction of molecular oxygen > 1.14.13  With NADH or NADPH as one donor, and incorporation of one atom of oxygen into the other donor > 1.14.13.251  glycine betaine monooxygenase

This ortholog is glycine betaine monooxygenase A.
KEGG ortholog K00479
Symbol: gbcA, bmoA
EC: 1.14.13.251

[Genes in model organisms]
Pseudomonas aeruginosa PAO1: gbcA

[Cross-references]
COG: COG4638

[References]
Wargo MJ et al. Identification of two gene clusters and a transcriptional regulator required for Pseudomonas aeruginosa glycine betaine catabolism. J Bacteriol 190:2690-9 (2008) doi:10.1128/JB.01393-07
Shao YH et al. Glycine Betaine Monooxygenase, an Unusual Rieske-Type Oxygenase System, Catalyzes the Oxidative N-Demethylation of Glycine Betaine in Chromohalobacter salexigens DSM 3043. Appl Environ Microbiol 84:e00377-18 (2018) doi:10.1128/AEM.00377-18
